Left side:
- a 1-acyl-sn-glycero-3-phosphate [1-acyl-sn-glycerol 3-phosphate(2−)]: CHEBI:57970; formula C4H6O7PR, charge -2; SMILES *C(=O)OC[C@@H](O)COP(=O)([O-])[O-]
- (9Z)-octadecenoyl-CoA [oleoyl-CoA(4−)]: CHEBI:57387; formula C39H64N7O17P3S, charge -4; SMILES CCCCCCCC/C=C\CCCCCCCC(=O)SCCNC(=O)CCNC(=O)[C@H](O)C(C)(C)COP(=O)([O-])OP(=O)([O-])OC[C@H]1O[C@@H](n2cnc3c(N)ncnc32)[C@H](O)[C@@H]1OP(=O)([O-])[O-]
Right side:
- a 1-acyl-2-(9Z-octadecenoyl)-sn-glycero-3-phosphate [1-acyl-2-oleoyl-sn-glycero-3-phosphate(2−)]: CHEBI:74917; formula C22H38O8PR, charge -2; SMILES *C(=O)OC[C@H](COP(=O)([O-])[O-])OC(=O)CCCCCCC/C=C\CCCCCCCC
- CoA [coenzyme A(4−)]: CHEBI:57287; formula C21H32N7O16P3S, charge -4; SMILES CC(C)(COP(=O)([O-])OP(=O)([O-])OC[C@H]1O[C@@H](n2cnc3c(N)ncnc32)[C@H](O)[C@@H]1OP(=O)([O-])[O-])[C@@H](O)C(=O)NCCC(=O)NCCS
Reaction SMILES (left to right): *C(=O)OC[C@@H](O)COP(=O)([O-])[O-].CCCCCCCC/C=C\CCCCCCCC(=O)SCCNC(=O)CCNC(=O)[C@H](O)C(C)(C)COP(=O)([O-])OP(=O)([O-])OC[C@H]1O[C@@H](N2C=NC3=C2N=CN=C3N)[C@H](O)[C@@H]1OP(=O)([O-])[O-]>>*C(=O)OC[C@H](COP(=O)([O-])[O-])OC(=O)CCCCCCC/C=C\CCCCCCCC.CC(C)(COP(=O)([O-])OP(=O)([O-])OC[C@H]1O[C@@H](N2C=NC3=C2N=CN=C3N)[C@H](O)[C@@H]1OP(=O)([O-])[O-])[C@@H](O)C(=O)NCCC(=O)NCCS
Status: approved, chemically balanced.

Enzymes curated in Swiss-Prot (4 proteins, 4 organisms):
- Mus musculus (Mouse): Lclat1, Lysocardiolipin acyltransferase 1 (Q3UN02; physiological direction left-to-right; experimental; PMID:15152008)
- Danio rerio (Zebrafish) (Brachydanio rerio): lclat1, Lysocardiolipin acyltransferase 1 (Q6NYV8; physiological direction left-to-right; by similarity)
- Gallus gallus (Chicken): LCLAT1, Lysocardiolipin acyltransferase 1 (Q5F3X0; physiological direction left-to-right; by similarity)
- Homo sapiens (Human): LCLAT1, Lysocardiolipin acyltransferase 1 (Q6UWP7; physiological direction left-to-right; by similarity)

Literature: PMID:22560221, PMID:17675291

These participants make up RHEA:37427: a 1-acyl-sn-glycero-3-phosphate + (9Z)-octadecenoyl-CoA = a 1-acyl-2-(9Z-octadecenoyl)-sn-glycero-3-phosphate + CoA
Gene Ontology function: GO:0003841 1-acylglycerol-3-phosphate O-acyltransferase activity
Specific form of: a 1-acyl-sn-glycero-3-phosphate + an acyl-CoA = a 1,2-diacyl-sn-glycero-3-phosphate + CoA (RHEA:19709)
General form of 2 reaction(s):
- 1-(9Z-octadecenoyl)-sn-glycero-3-phosphate + (9Z)-octadecenoyl-CoA = 1,2-di-(9Z-octadecenoyl)-sn-glycero-3-phosphate + CoA (RHEA:37131)
- 1-(5Z,8Z,11Z,14Z-eicosatetraenoyl)-sn-glycero-3-phosphate + (9Z)-octadecenoyl-CoA = 1-(5Z,8Z,11Z,14Z)-eicosatetraenoyl-2-(9Z)-octadecenoyl-sn-glycero-3-phosphate + CoA (RHEA:37455)
